Reaction: (-)-curcuhydroquinone = (-)-curcuquinone
Not balanced or not checked.

The same reaction in each source database:
- ModelSEED: 2 H+ + (-)-curcuquinone = (-)-curcuhydroquinone

Names: RXN-9248.c

Source identifiers: ModelSEED rxn28449
MetaNetX MNXR178311
